Complex: CHRAC chromatin remodeling complex
Organism: Drosophila melanogaster
Complex Portal accession: CPX-2775
Also called: Chromatin accessibility complex

ATP-dependent chromatin remodeling complex required for efficient DNA replication through highly condensed chromatin. It facilitates this process by mediating the sliding of nucleosomes from an end position to the center of a 248 base pair rDNA without causing major trans displacement of histones.

Gene Ontology: CHRAC (GO:0008623); ATP-dependent chromatin remodeler activity (GO:0140658); chromatin remodeling (GO:0006338); nucleus (GO:0005634)

Components:
Iswi (Chromatin-remodeling complex ATPase chain Iswi, UniProt Q24368)
Chrac-14 (DNA polymerase epsilon subunit 3, UniProt Q9V444)
Chrac-16 (Chromatin accessibility complex 16kD protein, UniProt Q9V452)
Acf (UniProt Q9V9T4)

EC: 3.6.4
PDB structures: 2byk, 2bym
Evidence: biological system reconstruction evidence based on inference from background scientific knowledge used in manual assertion (ECO:0005547)
References: PMID 16260604, PMID 10856248, PMID 11447119